Acetyl-CoA:oxalate CoA-transferase (yfdE, b2371, UniProt P76518)

Organism: Escherichia coli K-12 MG1655
EC: 2.8.3.19
General function: metabolic process
Specific function: Involved in the catabolism of oxalate and in the adapatation to low pH. ACOCT serves to prime the oxalate-induced acid tolerance response (ATR) cycle by producing substrate for oxalyl-CoA decarboxylase (OXC) and formyl-coenzyme A transferase (FCOCT). Catalyzes the reversible conversion of acetyl-CoA and oxalate to oxalyl-CoA and acetate. It can also use formyl-CoA and oxalate to produce oxalyl-CoA and formate with significantly reduced specific activity.

Gene Ontology
Function: acetyl-CoA:oxalate CoA-transferase; metabolic process